Leprot (MGI:MGI:2687005)
Organism: Mus musculus
Type: Gene Ontology causal activity model

Annotated activities:
- Leprot has protein binding; input Lep [PMID 9067408]